Reaction: succinyl-CoA (MNXM1104774) + (R)-malate (MNXM1608) = succinate (MNXM25) + (R)-malyl-CoA (MNXM48549)
Mass and charge balanced.
Compounds:
- succinyl-CoA (MNXM1104774; chebi:57292), C25H35N7O19P3S, charge -5, SMILES CC(C)(COP(=O)([O-])OP(=O)([O-])OC[C@H]1O[C@@H](N2C=NC3=C2N=CN=C3N)[C@H](O)[C@@H]1OP(=O)([O-])[O-])[C@@H](O)C(=O)NCCC(=O)NCCSC(=O)CCC(=O)[O-]
- (R)-malate (MNXM1608; chebi:15588), C4H4O5, charge -2, SMILES O=C([O-])C[C@@H](O)C(=O)[O-]
- succinate (MNXM25; chebi:30031), C4H4O4, charge -2, SMILES O=C([O-])CCC(=O)[O-]
- (R)-malyl-CoA (MNXM48549; chebi:77427), C25H35N7O20P3S, charge -5, SMILES CC(C)(COP(=O)([O-])OP(=O)([O-])OC[C@H]1O[C@@H](N2C=NC3=C2N=CN=C3N)[C@H](O)[C@@H]1OP(=O)([O-])[O-])[C@@H](O)C(=O)NCCC(=O)NCCSC(=O)C[C@@H](O)C(=O)[O-]

The same reaction in each source database:
- KEGG: Succinyl-CoA + (R)-Malate <=> Succinate + (R)-Malyl-CoA
- MetaCyc: succinyl-CoA + (R)-malate = succinate + (R)-malyl-CoA
- Rhea: (R)-malate + succinyl-CoA = (R)-malyl-CoA + succinate
- ModelSEED: Succinyl-CoA + D-Malate = Succinate + (R)-Malyl-CoA
- ModelSEED: Succinyl-CoA + D-Malate = Succinate + (2R)-4-malyl-CoA

Names: succinyl-CoA:(R)-malate CoA-transferase; succinyl-CoA--D-citramalate CoA-transferase
EC numbers: 2.8.3.20 (succinyl-CoA--D-citramalate CoA-transferase)
Source identifiers: KEGG R10641, MetaCyc RXN-14935, Rhea 40655, ModelSEED rxn40389, ModelSEED rxn44317
MetaNetX MNXR113965
